Organism: Homo sapiens

Complexes listed under this subunit:
1. [this subunit] x2 [PDB; PDB:6agh, PDB:6iih]
2. [this subunit] x2, MICU1 x2 [PDB, hu.MAP, hu.MAP2, hu.MAP3; PDB:6le5, PDB:6lb7, PDB:6xqo, PDB:6lb8]

Subunit: MICU2